MNXR193149: reaction in the MetaNetX namespace

Reaction: 3-oxochol-4-en-22-oate (MNXM14613) = androst-4-ene-3,17-dione (MNXM730402)
Not balanced or not checked.

The same reaction in each source database:
- MetaCyc RXN-21462: 3-oxo-23,24-bisnorchol-4-en-22-oate => androstenedione
